Type: synthetic organic

Targets:
- CB1 receptor [CNR1] (antagonist, inverse agonist, selective; pKi 9.5; human; PMID 19520572)
- CB2 receptor [CNR2] (agonist; pKi 6.5; human; PMID 19520572)

Ligand: taranabant